andrographolide
Gallus gallus, Comparative Toxicogenomics Database, MeSH C030419

Effects on cell and tissue processes:
- andrographolide promotes the reaction [Paclitaxel results in increased negative regulation of angiogenesis], in Chick Embryo, Chorioallantoic Membrane (PMID 34000264)
- andrographolide results in increased negative regulation of angiogenesis, in Chick Embryo, Chorioallantoic Membrane (PMID 34000264)
- Paclitaxel promotes the reaction [andrographolide results in increased negative regulation of angiogenesis], in Chick Embryo, Chorioallantoic Membrane (PMID 34000264)
